Reaction: Lolitrem E + 3 an oxidized flavin + 4 H2O = 20,21-Diprenylterpendole J + 3 a reduced flavin + 3 O2
Not balanced or not checked.

The same reaction in each source database:
- MetaCyc: 20,21-diprenylterpendole J + 3 a reduced [NADPH-hemoprotein reductase] + 3 dioxygen => lolitrem E + 3 an oxidized [NADPH-hemoprotein reductase] + 4 H2O

Names: 20,21-diprenylterpendole J oxidase
EC numbers: 1.14.14
Source identifiers: MetaCyc RXN-15963
MetaNetX MNXR150899
